Caption: Sensors and transducers in metabolic signaling. (A) Metabolic signaling is triggered by a metabolite sensor protein that directly binds to a metabolite. The sensor then engages transducers in a signaling pathway that eventually activate responses through an effector protein. (B) In mammalian models, amino acids are sensed directly by diverse sensor proteins that activate the mechanistic target of rapamycin (mTOR), a central regulatory hub that transduces diverse upstream signals to coordinate metabolism. mTOR then phosphorylates additional transducers and effectors, such as LARP1 and S6K, to promote protein synthesis and repress autophagy.
Paper: Amino Acid Signaling for TOR in Eukaryotes: Sensors, Transducers, and a Sustainable Agricultural fuTORe. Nanticha Lutt, et al. Biomolecules. 2022 Mar;12(3):387. PMC8945916, F1
Pathway figure: Amino Acid Signaling for TOR in Eukaryotes: Sensors, Transducers, and a Sustainable Agricultural fuTORe
